OR7E47P (Homo sapiens): relations recorded in Comparative Toxicogenomics Database

OR7E47P is affected by S-(1,2-dichlorovinyl)-L-cysteine [PMID 35811015]; all-trans-retinoic acid [PMID 23724009]; lipopolysaccharide [PMID 35811015]; methylisothiazolinone [PMID 31629900]; nickel atom [PMID 25583101].